Simplified model showing how availability of the dedicated chaperone Rrb1 or Acl4 and the here uncovered regulatory network cooperate to balance Rpl3 and Rpl4 expression by co-translationally regulating RPL3 and RPL4 mRNA levels
Dedicated chaperones coordinate co-translational regulation of ribosomal protein production with ribosome assembly to preserve proteostasis. Benjamin Pillet, et al. eLife. 2022;11:e74255. PMC8970588, F8

The question marks indicate that it remains to be determined how nascent Rpl3 or Rpl4 are recognized by the regulatory machinery and how this leads to the degradation, presumably involving a component of the Ccr4-Not complex, of the RPL3 or RPL4 mRNAs. Also included in the model and highlighted by an exclamation mark is the finding that surplus production of Rpl3 and/or Rpl4, for example, elicited by inactivation of the regulatory machinery, may lead to their aggregation when cells lack the E3 ubiquitin ligase Tom1, which is required for mediating the degradation of excess r-proteins by the ubiquitin proteasome system (UPS) via the so-called ERISQ (excess ribosomal protein quality control) pathway. The α and β subunit of the nascent polypeptide-associated complex (NAC) are denoted as α and β, respectively. For more details, see Discussion.

Candidate Homo sapiens genes, from OCR of the figure and alias matching: RPL3, RPL4, TOM1, CA14
